Tas2r110 (MGI:MGI:2681216)
Organism: Mus musculus
Type: Gene Ontology causal activity model

Annotated activities:
- Tas2r110 acts causally upstream of or within detection of chemical stimulus involved in sensory perception of bitter taste [PMID 11854532]